Smoothened-Dependent and -Independent Hedgehog Signaling Pathway in Tumorigenesis
The Role of Smoothened-Dependent and -Independent Hedgehog Signaling Pathway in Tumorigenesis. Jian Yi Chai, et al. Biomedicines. 2021 Sep;9(9):1188. PMC8466551, F3

A simplified diagram on the role of Hh signaling activation in driving cancer hallmarks. Upward triangle-headed arrow: upregulation; downward triangle-headed arrow: downregulation.

Automatic matches of the figure's words to Homo sapiens gene names (unchecked): TWIST1, ZEB2, ZEB1, SNAI1, CDH2, MMP3, MMP9, CDH1, VEGFA, NRP2, FGF5, SOX9, MMP14, MMP2, BCL2, ABCG2, ABCB1, BAX, CCND1, CCND2, CCL5, CCL2, MITF
